PARP3: pathway-derived functional interactions
Reactome functional interaction network. Organism: Homo sapiens.

- PARP3 is acted on by [catalysis] CASP7.
- PARP3 is acted on by [expression control] RAD21.